Ligand: naloxone benzoylhydrazone
Type: synthetic organic

Targets:
1. κ receptor [OPRK1] (agonist, partial agonist; pKi 9.5; human; PMID 9686407)
2. μ receptor [OPRM1] (antagonist; pKi 8.7; human; PMID 9686407)
3. μ receptor [OPRM1] (antagonist; pKi 8.2; human; PMID 9686407)